Reaction: 3-D-glucosyl-1,2-Diacylglycerol (n-C16) = 1,2-Diacyl-3-beta-D-galactosyl-sn-glycerol (n-C16)
Not balanced or not checked.
Compounds:
- 3-D-glucosyl-1,2-Diacylglycerol (n-C16) (MNXM1091596; biggM:12mgdg160)
- 1,2-Diacyl-3-beta-D-galactosyl-sn-glycerol (n-C16) (MNXM146470; biggM:mgdg160)

The same reaction in each source database:
- BiGG: 1,2-Diacyl-3-beta-D-galactosyl-sn-glycerol (n-C16) = 3-D-glucosyl-1,2-Diacylglycerol (n-C16)

Names: 1,2-diacylglycerol 3-beta-D-glucose epimerase(n-C16 0)

Source identifiers: BiGG MGDGE160
MetaNetX MNXR159621
